Glucocorticoids limit acute lung inflammation in concert with inflammatory stimuli by induction of SphK1
Glucocorticoids limit acute lung inflammation in concert with inflammatory stimuli by induction of SphK1. Sabine Vettorazzi, et al. Nat Commun. 2015;6:7796. PMC4518295, F6

During inflammation, SphK1 is moderately expressed. This results in a low activation of S1PR1, an increase in lung endothelial barrier permeability and exacerbation of ALI (left). During GC treatment of ALI, SphK1 expression in macrophages is synergistically induced by the GR- and LPS-triggered signalling via activation of TLR4 p38 MAPK–MSK1. This leads to an elevation of S1P, which acts on S1PR1 to decrease lung endothelial barrier permeability. This enhanced S1P level is a prerequisite to limit ALI (right).

Automatic matches of the figure's words to Homo sapiens gene names (unchecked): SPHK1, MAPK13, IRF6, S1PR1, MBTPS1, MAPK11, MAPK14, MAPK12
